Relations of Homo sapiens SCAMP5 in Comparative Toxicogenomics Database, through Pathway Commons
This database curates links between chemicals and genes. Its gene-to-gene pairs are inferred by rule, often only because both genes are linked to the same chemical, so the cited papers may not show a direct effect.

SCAMP5 is affected by 2,2',4,4',5,5'-hexachlorobiphenyl [PMID 23146750]; 2,2',4,4'-Tetrabromodiphenyl ether [PMID 23146750]; 3,3',4,4',5-pentachlorobiphenyl [PMID 23146750]; 4,4'-sulfonyldiphenol [PMID 34186270]; Arsenic [PMID 25304211]; Arsenic Trioxide [PMID 15761015]; Bisphenol B [PMID 34186270]; CGP 52608 [PMID 28238834]; N(alpha)-methyl-L-tryptophan [PMID 31054353]; S-(1,2-dichlorovinyl)-L-cysteine [PMID 35811015]; acrylamide [PMID 32763439]; arsenite(3-) [PMID 23974009]; benzo[a]pyrene [PMID 27901495]; bisphenol A [PMID 23146750, 34186270]; bisphenol F [PMID 34186270]; butanal [PMID 26079696]; cadmium atom [PMID 35301059]; cisplatin [PMID 27392435]; copper(II) sulfate [PMID 19549813]; cytarabine [PMID 21198554]; lead(0) [PMID 28903495]; lipopolysaccharide [PMID 35811015]; pentanal [PMID 26079696]; perfluorooctanoic acid [PMID 23146750]; sodium arsenite [PMID 21281968].
SCAMP5 is affected by sunitinib [PMID 31533062]; urethane [PMID 28818685]; valproic acid [PMID 29154799].
SCAMP5 is in a complex with RORA.